Organism: Homo sapiens

Regulation collected from pathway and interaction resources:
- Binding partners, no direction known: E2F1 [KEGG]; LIN7A [HINT, IntAct; PMID 24366813, 33961781, 25416956, 31515488]; RBP3 [KEGG]

Intercellular roles and location: intracellular

Target: MPP2
Identifier: Q14168
Protein name: MAGUK p55 subfamily member 2